Transport, Inner Membrane in Salmonella enterica subsp. enterica serovar Typhimurium str. LT2
Subsystem of STM_v1_0, a genome-scale metabolic model of Salmonella enterica subsp. enterica serovar Typhimurium str. LT2. It holds 7 reactions and 1 gene.

1. Pyridoxal import (PYDXtpp)
   Pyridoxal [periplasm] → Pyridoxal [cytosol]

2. Pyridoxine import (PYDXNtpp)
   Pyridoxine [periplasm] → Pyridoxine [cytosol]

3. Hexanoate transport via proton symport, reversible (periplasm) (HEXt2rpp)
   H+ [periplasm] + Hexanoate (n-C6:0) [periplasm] ⇌ H+ [cytosol] + Hexanoate (n-C6:0) [cytosol]

4. 4-hydroxy-L-threonine transport (4HTHRtrpp)
   4-Hydroxy-L-threonine [periplasm] + H+ [periplasm] ⇌ 4-Hydroxy-L-threonine [cytosol] + H+ [cytosol]
   Genes: tdcC [STM3243]

5. L-gulonate transport (GULNLtpp)
   L-gulonate [periplasm] + H+ [periplasm] ⇌ L-gulonate [cytosol] + H+ [cytosol]

6. 1-deoxy-d-xyluose transport (DXYLUDtpp)
   1-deoxy-D-xylulose [periplasm] + H+ [periplasm] → 1-deoxy-D-xylulose [cytosol] + H+ [cytosol]

7. Formamide transport (FOAMtrpp)
   Formamide [cytosol] ⇌ Formamide [periplasm]